Ube2i (MGI:MGI:107365)
GO-CAM causal activity model. Organism: Mus musculus.

Annotated activities:
- Ube2i acts causally upstream of or within positive regulation of canonical NF-kappaB signal transduction [PMID 9223278]
- Ube2i has protein binding; input Tsc2 [PMID 12200424]
- Ube2i has protein binding; input Ikzf3 [PMID 15767674]
- Ube2i has protein binding; input Nfkbia [PMID 9223278]
- Ube2i has protein binding; input Ppm1j [PMID 12633878]
- Ube2i has protein binding; input Dach1 [PMID 11025202]
Other statements:
- Ube2i (located in cytoplasm) [GO_REF:0000008]
- Ube2i (located in nucleus) [GO_REF:0000008]